Reaction: NADH (MNXM10) + acetyl-CoA (MNXM1104266) + H(+) (MNXM1) + H2O2 (MNXM732620) + 5-Tetradecenoyl Coenzyme A (MNXM744904) = (7Z)-hexadecenoyl-CoA (MNXM1101255) + CoA (MNXM727276) + O2 (MNXM735438) + NAD(+) (MNXM8) + H2O (WATER)
Mass and charge balanced.
Compounds:
- NADH (MNXM10; chebi:57945), C21H27N7O14P2, charge -2, SMILES NC(=O)C1=CN([C@@H]2O[C@H](COP(=O)([O-])OP(=O)([O-])OC[C@H]3O[C@@H](N4C=NC5=C4N=CN=C5N)[C@H](O)[C@@H]3O)[C@@H](O)[C@H]2O)C=CC1
- acetyl-CoA (MNXM1104266; chebi:57288), C23H34N7O17P3S, charge -4, SMILES CC(=O)SCCNC(=O)CCNC(=O)[C@H](O)C(C)(C)COP(=O)([O-])OP(=O)([O-])OC[C@H]1O[C@@H](N2C=NC3=C2N=CN=C3N)[C@H](O)[C@@H]1OP(=O)([O-])[O-]
- H(+) (MNXM1; mnx:PROTON), H, charge 1, SMILES [H+]
- H2O2 (MNXM732620; chebi:16240), H2O2, charge 0, SMILES [H]OO[H]
- 5-Tetradecenoyl Coenzyme A (MNXM744904; biggM:tetde5coa), C35H56N7O17P3S, charge -4, SMILES CCCCCCCCC=CCCCC(=O)SCCNC(=O)CCNC(=O)[C@H](O)C(C)(C)COP(=O)([O-])OP(=O)([O-])OC[C@H]1O[C@@H](N2C=NC3=C(N)N=CN=C32)[C@H](O)[C@@H]1OP(=O)([O-])[O-]
- (7Z)-hexadecenoyl-CoA (MNXM1101255; chebi:87698), C37H60N7O17P3S, charge -4, SMILES CCCCCCCC/C=C\CCCCCC(=O)SCCNC(=O)CCNC(=O)[C@H](O)C(C)(C)COP(=O)([O-])OP(=O)([O-])OC[C@H]1O[C@@H](N2C=NC3=C2N=CN=C3N)[C@H](O)[C@@H]1OP(=O)([O-])[O-]
- CoA (MNXM727276; chebi:57287), C21H32N7O16P3S, charge -4, SMILES CC(C)(COP(=O)([O-])OP(=O)([O-])OC[C@H]1O[C@@H](N2C=NC3=C2N=CN=C3N)[C@H](O)[C@@H]1OP(=O)([O-])[O-])[C@@H](O)C(=O)NCCC(=O)NCCS
- O2 (MNXM735438; chebi:15379), O2, charge 0, SMILES O=O
- NAD(+) (MNXM8; chebi:57540), C21H26N7O14P2, charge -1, SMILES NC(=O)C1=CC=C[N+]([C@@H]2O[C@H](COP(=O)([O-])OP(=O)([O-])OC[C@H]3O[C@@H](N4C=NC5=C4N=CN=C5N)[C@H](O)[C@@H]3O)[C@@H](O)[C@H]2O)=C1
- H2O (WATER; mnx:WATER), H2O, charge 0, SMILES [H]O[H]

The same reaction in each source database:
- BiGG: Acetyl-CoA + Hydrogen peroxide + H+ + Nicotinamide adenine dinucleotide - reduced + 5-Tetradecenoyl Coenzyme A = Coenzyme A + H2O H2O + Nicotinamide adenine dinucleotide + O2 O2 + 7-Hexadecenoyl Coenzyme A

Names: Fatty Acid Beta Xoidation (C16:1->C14:1), Peroxisomal

Source identifiers: BiGG FAOXC161C141x
MetaNetX MNXR157349
